Organism: Bacteroides dorei DSM 17855
Source: RegPrecise 3
Regulator type: Transcription factor
Regulation mode: repressor
Size: 1 genes in 1 operons
Method: comparative genomics reconstruction; positions are relative to the first gene's start codon

Regulated operons:
Operon feoB
  Site: ATTTAAAAACAATCTAAAT at -71 (score 6.4)
  feoB (BACDOR_04439): Ferrous iron transport protein B

Regulon: Fur regulon
Biological process: Iron homeostasis
Effector: Iron ion, (Fe2+)
Regulator family: FUR
Regulator locus tag: BACDOR_03374
Regulog: Fur - Bacteroidaceae
